tylosin + GTP = tylosin 2'-O-phosphate + GDP + H(+)
Rhea reaction RHEA:87463

Left side:
- tylosin [tylosin(1+)]: CHEBI:77047; formula C46H78NO17, charge 1; SMILES CC[C@H]1OC(=O)C[C@@H](O)[C@H](C)[C@@H](O[C@@H]2O[C@H](C)[C@@H](O[C@H]3C[C@@](C)(O)[C@@H](O)[C@H](C)O3)[C@H]([NH+](C)C)[C@H]2O)[C@@H](CC=O)C[C@@H](C)C(=O)/C=C/C(C)=C/[C@@H]1CO[C@@H]1O[C@H](C)[C@@H](O)[C@@H](OC)[C@H]1OC
- GTP [GTP(4−)]: CHEBI:37565; formula C10H12N5O14P3, charge -4; SMILES Nc1nc2c(ncn2[C@@H]2O[C@H](COP(=O)([O-])OP(=O)([O-])OP(=O)([O-])[O-])[C@@H](O)[C@H]2O)c(=O)[nH]1
Right side:
- tylosin 2'-O-phosphate [tylosin 2'-O-phosphate(1-)]: CHEBI:747769; formula C46H77NO20P, charge -1
- GDP [GDP(3−)]: CHEBI:58189; formula C10H12N5O11P2, charge -3; SMILES Nc1nc2c(ncn2[C@@H]2O[C@H](COP(=O)([O-])OP(=O)([O-])[O-])[C@@H](O)[C@H]2O)c(=O)[nH]1
- H(+) [hydron]: CHEBI:15378; formula H, charge 1; SMILES [H+]
Status: approved, chemically balanced.

Enzymes curated in Swiss-Prot (3 proteins, 3 organisms):
- Brevibacillus brevis (strain ATCC 35690 / Vm4): mphJ, Macrolide 2'-phosphotransferase X protein MphJ (A0A291R8R8; curator inference; PMID:29259290)
- Escherichia coli O83:H1 (strain NRG 857C / AIEC): mphB, Macrolide 2'-phosphotransferase II protein MphB (A0A0H3EUF3; curator inference; PMID:29317655)
- Paenibacillus sp. (strain LC231): mphI, Macrolide 2'-phosphotransferase IX protein MphI (C0HMN2; curator inference; PMID:27929110, PMID:29317655)

Literature: PMID:20231391, PMID:29317655
